MNXR164983: reaction in the MetaNetX namespace

Reaction: a [histone H4]-L-lysine-20 + formaldehyde + CO2 + succinate = a [histone H4] N6-methyl-L-lysine-20 + 2-oxoglutarate + O2
Mass and charge balanced.
Compounds:
- a [histone H4]-L-lysine-20 (MNXM1089758; metacycM:Histone-H4-K20), C6H13N2O*2, charge 1, SMILES [*]N[C@@H](CCCC[NH3+])C([*])=O
- formaldehyde (MNXM1364673; chebi:16842), CH2O, charge 0, SMILES [H]C([H])=O
- CO2 (MNXM13; chebi:16526), CO2, charge 0, SMILES O=C=O
- succinate (MNXM25; chebi:30031), C4H4O4, charge -2, SMILES O=C([O-])CCC(=O)[O-]
- a [histone H4] N6-methyl-L-lysine-20 (MNXM1089759; metacycM:Histone-H4-K20m1), C7H15N2O*2, charge 1, SMILES [*]N[C@@H](CCCC[NH2+]C)C([*])=O
- 2-oxoglutarate (MNXM1368744; chebi:16810), C5H4O5, charge -2, SMILES O=C([O-])CCC(=O)C(=O)[O-]
- O2 (MNXM735438; chebi:15379), O2, charge 0, SMILES O=O

The same reaction in each source database:
- MetaCyc RXN-20639: a [histone H4] N6-methyl-L-lysine-20 + 2-oxoglutarate + dioxygen => a [histone H4]-L-lysine-20 + formaldehyde + succinate + CO2
